# ZAP1 regulon (part 2 of 2)

Organism: Saccharomyces cerevisiae S288c
Source: YEASTRACT+
Targets: 3957 genes: 112 with DNA binding evidence, 3928 with expression evidence, 83 with both
Sign: positive means that the factor raises the gene's expression

POM33, YLL020C, KNS1, DPS1, BPT1, PUF3, PSR1, LMO1, MMM1, SPO75, SFI1, RTT109, DNM1, BRE2, PML1, PSR2, SNF7, SMF3, MLH2, PAU23, PDC1, FRE8, EMA19, OSW2, SHM2,
PER33, SPC3, XYL2, SRL2, ARP6, ICT1, APC9, REA1, AHP1, CCW12, CFT2, MSL5, YPS1, YPS3, YLR122C, APC2, DCN1, ZRT2, ACE2, CKI1, PDC5, TIS11, RKM5, YLR140W, ACF2,
RNH203, ASP3-1, YLR156W, ASP3-2, ASP3-3, YLR159W, ASP3-4, YLR161W, SHH4, PUS5, DPH5, IDP2, YLR177W, TFS1, YLR179C, SKG3, NCW2, PBA1, YKE2, ENT2, PNP1, ATG38, CPR6, YLR217W, MSC3,
YLR225C, ECM22, CSC1, RCK2, SSP120, YLR252W, HAP1, GSY2, HSP60, LCB5, BOP2, YLR269C, YLR278C, EXG1, ACO1, CDC25, YLR311C, ATG39, TAD3, YLR317W, PEX30, JIP3, MID2, VRP1, YLR338W,
FKS1, GAS2, ATG33, GRX8, ARC18, SEC61, YLR379W, CTF3, REH1, STE23, CCW14, SKI2, BLS1, VIP1, CTR3, PUN1, ATG17, TUS1, SEN1, ATG23, DIF1, CAR2, ECM7, YLR444C, NGK1,
HMG2, LEU3, FMP27, PAU4, YLR462W, YLR463C, YLR464W, YLR465C, YRF1-4, YRF1-5, YML133C, COS3, MSC1, ERG13, NGL3, NAB6, TAF8, BUL2, ZDS2, NUP188, ARG81, ALO1, FPR3, TCB3, COG8,
ITT1, ERV41, NTE1, SML1, CMP2, SPC2, GAL80, CGI121, AMD1, SRC1, USA1, TSA1, PSP2, PPZ1, TAF11, UBX2, SPT5, VRL1, MVP1, PLB1, HXT2, FMS1, CSI1, YMR027W, TAP42,
FAR8, EIS1, IMP2, YET2, ARA2, NUP116, STB2, BUB2, AAC1, AVO2, SDD2, VPS20, CTF18, SEC14, ISF1, YMR082C, YMR085W, SEG1, PDL32, VBA1, YTA12, SNO1, SNZ1, ATP25, YMR103C,
YPK2, SPG4, MYO5, MED11, YMR114C, MGR3, SHH3, ASI1, ADE17, EPO1, POM152, GID8, SIP5, YMR141C, NDE1, LDO16, YIM2, RIM13, YMR155W, CVM1, DNF3, INP2, PAH1, ALD3, ALD2,
EAR1, PAI3, SIP18, CTL1, YMR181C, RGM1, SPG5, VTI1, YMR206W, ERG12, MGL2, DML1, CEF1, TRS130, FMP42, FSH2, MRE11, TAF7, BCH1, DFG5, ZRC1, TPS3, SAP30, YMR265C, RSN1,
PRP24, URA10, SCS7, ZDS1, RCE1, BUL1, TDA1, YMR294W-A, LCB1, PRC1, ATM1, YME2, UBP15, SCW10, YMR306C-A, GLC8, YMR316C-A, YMR316C-B, FET4, YMR320W, SNO4, ERR3, YMR324C, PAU19, YMR326C,
YRF1-6, YNL338W, COS1, DDI2, THI12, PEX6, MDJ2, EGT2, KRE1, VNX1, KRI1, MCK1, BXI1, TOS6, MON2, YNL296W, MRX6, RIM21, CUS2, WSC2, ERG24, SEC2, ALP1, BSC4, YNL266W,
IST1, POL2, ORC5, ATX1, DSL1, RTC4, TEX1, NRD1, VPS75, CWC25, LAP3, YNL235C, SQS1, ATG4, MGS1, IES2, YNL208W, SPS19, YNL195C, YNL194C, CHS1, YNL190W, YNL179C, TDA7, APC1,
YNL171C, YNL170W, PSD1, FMP41, SKO1, CBK1, ASI2, MPF1, YNL143C, MEP2, YNL140C, THO2, SRV2, FYV6, TEP1, FAR11, MLS1, DMA2, INP52, AVT4, PHO23, YNL095C, APP1, YPT53, YNL092W,
NST1, APJ1, MKS1, MLF3, RNH201, ARP5, YNL046W, LAP2, YNL040W, BDP1, NCE103, YNL034W, YNL033W, EFM6, ARK1, YNL019C, YNL018C, YNL013C, SPO1, YNL011C, IDP3, ASI3, PET8, CIT1, VPS27,
ATG3, PHO91, YNR014W, SMM1, ARE2, ZRG17, COQ2, AGA1, FPK1, MSO1, HOL1, FRE4, PUL4, YNR064C, YNR065C, YNR066C, HXT17, MAN2, PAU6, YNR077C, AAD15, YOL163W, YOL162W, PAU20, CSS3,
HXT11, HPF1, ZPS1, YOL153C, YOL150C, RTC1, MED7, GAS4, YOL131W, VPS68, SMF1, MCH4, SKM1, MDY2, SHR5, INO4, YOL107W, WSC3, PKH2, SDD3, PHM7, ATG34, ATG19, DSC2, NUF2,
INP54, MAM3, YOL057W, THI20, DDR2, GAL11, YOL050C, RRT8, YOL046C, PSK2, YOL035C, SMC5, OPI10, GAS5, YOL029C, YAP7, TOS7, SIN3, IZH2, PHO80, ALG6, YSP3, DNL4, TSR3, TIR4,
TIR2, AUS1, RTS1, YOR015W, PET127, ROD1, YOR019W, DDL1, AHC1, STI1, DFG16, AKR2, SHE4, PEP12, HIR2, CUE5, RSB1, YOR050C, SGT1, ASE1, LPL1, ALG8, VAM10, NRT1, YOR082C,
LPX1, OST3, CMR2, YOR102W, YOR105W, YOR111W, CEX1, AZF1, CIM1, VPS17, BAG7, SIA1, ARP8, LSC1, SMP3, ATG40, PDR5, ISN1, PNS1, YRR1, MPC54, GAC1, DCI1, LAS17, FYV12,
YOR186W, SPR1, THI72, PEX27, MCA1, HER1, MCP1, MKK1, ABP140, DGA1, SRL1, YOR248W, CLP1, TRE2, CDC31, GPN2, RBL2, HRK1, VPH1, TPO4, RIM20, PLP2, SNF2, YPK9, TIM18,
RAX1, ISW2, MCH5, SCD5, UBC11, REV1, PYK2, PUT4, MNE1, SOG2, PIP2, RAD17, NUD1, ATF1, RDR1, FIT3, FRE5, PHR1, YOR387C, FDH1, YOR389W, HSP33, YOR392W, PAU21, YRF1-7,
PAU22, ERR2, HSP32, YPL278C, YPL277C, SAM3, ATP15, MDL2, FUM1, APM1, THI21, YPL257W, ATG41, GYP5, GAL4, RBD2, IQG1, CIN2, ENV7, NSL1, SSO1, YPL229W, GRE1, FMP40, SAR1,
YPL216W, TYW1, PGC1, YPL205C, CSM4, ETL1, PRM3, MIY2, NAB3, YPL185W, MRN1, CTI6, TCO89, PPQ1, CBC2, ATG29, SVS1, BEM4, PET20, PEP4, RRD2, YPL150W, PXA1, RDS2, KAP120,
DBP1, YPL114W, YPL113C, GDE1, CQD1, DPC25, SSE1, SSU1, GLR1, RLM1, YDC1, SEC16, GPI2, GCR1, YTA6, MUK1, YPL068C, HTC1, GRX5, LCL1, LGE1, LEE1, MRX11, ERG10, YPL025C,
RAD1, ULP1, CTF19, IRC15, RQC2, CHL1, CIT3, PDH1, YPR003C, AIM45, HAL1, ICL2, MRX21, CMR3, YPR014C, YPR015C, SDD4, ATH1, YPR027C, YOP1, ERV2, TIP41, ATG11, SEC8, NOT5,
LTP1, TKL1, YPR076W, YPR077C, YPR078C, MRL1, GRS2, YPR084W, VPS69, YPR090W, ASR1, RDS3, SYT1, YTH1, GLD1, DBF20, PIS1, ALE2, YPR127W, MSS18, CTF4, MEP3, TAZ1, YPR146C, YPR147C,
YPR148C, PIN3, NCA2, KRE6, GPH1, SGV1, ORC4, BET2, PRP4, SEC23, GDB1, ATG13, MLC2, SKI3, AQY1, HPA2, OPT2, YPR195C, YPR196W, SGE1, YPR203W, GDH3, CNE1, GEM1, BOL3,
PTA1, CLN3, CDC19, YAL037W, MTW1, FUN19, PRP45, SNC1, SAW1, PSK1, CYS3, VPS8, SWD1, CDC15, DFP1, YAT1, OSH1, FLO1, YAR062W, YAR066W, YAR068W, YAR075W, YBL113C, YBL112C, ECM21,
YBL100C, ATP1, BNA4, MAP2, YBL083C, ALG3, ATG8, SSA3, SEF1, KIP1, YBL062W, PTH2, PIN4, MOH1, RRT1, PET9, YBL029W, PIM1, RFT1, POP8, PEP1, FUS3, SCT1, SLA1, RCR1,
ETR1, CSG2, QDR3, AKL1, TIP1, YBR071W, HSP26, RDH54, SLM4, ECM33, MIS1, AAC3, KHA1, TOK1, SIP4, ALY2, TAX4, IML2, SCP160, PRY1, ICS3, NET1, APQ13, JEM1, YHC3,
ZAP1, LOG1, TDH1, MTR4, UBX6, RTT101, SDH9, NSP1, LOH1, IRC18, SNX4, KAR2, YJL032W, BET4, MAD2, YPL276W, FDH2, YPR204W, YBR219C, YEL076C, IMP21, YEL076C-A, YML100W-A, HXT12, YBL101W-B,
YCL020W, YIL082W, YKR035C

Microarray analysis - TF Over-expression vs WT (indirect evidence; Wu 2008, PMID 18673560). Strain DY1457. Condition: Transformants were inoculated into zinc-replete SD medium + 2% galactose + 1 μM ZnCl2 and grown for 20–24 h before harvesting at an optical density measured at 600 nm (OD600) of ~0.8. Genes negatively regulated (1938):
YBR089W, NHP6B, PHO3, YMC2, SND3, YSA1, MRPL36, YBR137W, ADH5, MRPS9, RTC2, ARA1, APD1, RIB7, RPB5, AMN1, YSY6, UBS1, PEX32, SWD3, ECM31, RPS6B, YPC1, MBA1, RPS9B,
RPL21A, RIM2, YBR197C, KTR4, DER1, LDH1, KTR3, YBR209W, ERV15, AME1, MET8, ATG12, TDP1, ROT2, OM14, YBR232C, PBP2, GPX2, ENP1, HIS7, ARO4, TSC10, REI1, CTP1, SUL1,
VBA3, YCL068C, HMLALPHA1, YCL065W, KRR1, SPB1, APA1, SRO9, GFD2, LEU2, GBP2, DFP3, RVS161, CTO1, MAK32, YCR022C, BPH1, ELO2, RBK1, MATALPHA1, YCR041W, YCR043C, IMG1, YCR064C, BUD31,
HCM1, RAD18, ATG15, IMG2, RSA4, FUB1, SRB8, YCR085W, CSM1, YCR087W, KIN82, CDC50, OCA4, HMRA1, YCR101C, ADH7, RDS1, AAD3, LRG1, PHO13, SSB1, GCS1, SHS1, GDH2, CWC2,
NHP2, GLE1, HEM3, TRM8, GGC1, ASF2, NUS1, ARF1, RPL35A, RBS1, RPL41A, INH1, AIT1, PCL9, DLD2, YDL177C, GID12, PAR32, SFA1, NRP1, FAP7, CDC9, DHH1, DMO2, CMR1,
MSH5, BUD30, RPC53, NOP14, RPN5, COP1, CCT4, RPL35B, RDI1, SRF1, RPP1B, HEM25, YDL118W, RRP42, TMA17, NSE4, QRI7, POL3, GET3, RAM1, SUB2, RPS16B, RPL13A, RXT3, RPL31A,
BRE1, AHK1, BDF2, COX9, IDP1, PEX19, UBC9, SYO1, YDL062W, RPS29B, TSR1, RAD59, MBP1, PSA1, SLC1, LHP1, YDL050C, SIT4, PRP11, DBP10, PRP9, ARP2, RTK1, YDL023C, GPD1,
GPM2, ERP3, CDC7, NOP1, GRX6, APC11, RPT2, PTC1, ATP16, MCD1, NHP10, RMD1, MAF1, SOK1, GAL3, YDR010C, YDR015C, KCS1, DAS2, SES1, FYV1, RPS11A, MRH1, LYS14, KRS1,
BAP3, HEM12, VMS1, TPI1, MAK21, YDR061W, LCB2, AIM7, RPS13, RRG1, PAA1, SNF11, TPS2, STN1, RRP1, VTC5, RLI1, MSH6, BMH2, TVP15, ARX1, STE5, TMS1, TRS85, FOB1,
PDS1, MRPL1, TRM1, DPB4, INO2, FIN1, YDR133C, CCW22, VPS61, SAN1, SWI5, EKI1, KGD2, YDR149C, YDR154C, CPR1, RPA14, YDR157W, HOM2, SAC3, ACL4, TRM82, SUP35, HMO1, RSM24,
UBC1, ATC1, UPS3, CCT6, SLY1, RVB1, NUP42, MSS116, REF2, CBS2, RKM2, VPS64, EBS1, UME6, MSS4, YDR209C, GCD6, TCP1, AHA1, RAD9, MFB1, HTB1, ADK1, SIR4, COX20,
PRP42, MRPL7, SNU56, MNN10, YDR249C, HSP78, SWM1, HEL2, RRP45, NSE3, HRQ1, SRP101, MHR1, SUR2, BFR2, CFT1, GPI11, RSC3, SUM1, SSF2, UTP4, YCG1, SKP1, PEX3, UBX5,
GPI8, IRC3, RQC1, SWR1, MSN5, MRX8, YDR341C, HXT6, MRP1, PAL1, YPQ2, TRR1, TRP4, BCP1, CDC40, YPR1, BCS1, ATP17, LSM6, ARO10, RPP2B, IAT4, RPT3, YDR396W, NCB2,
UTP5, HPT1, DIT2, RPB7, MRP20, RRP17, ERD1, YDR415C, YDR417C, RPL12B, ARO80, RPN9, BNA7, TIF35, YDR433W, DOT1, RPS17B, ADA2, RPS18A, YHP1, GUK1, RMT2, RPL27B, TRS31, SNF1,
SNM1, CWC21, SLD5, RSM28, VPS3, RPL37B, PLM2, SAM2, LPP1, GNP1, SMT3, EMI1, YDR514C, EMI2, AGE1, HLR1, QCR7, CAB1, KRE28, STL1, YEL073C, CAN1, CIN8, SOM1, RPL12A,
MAK10, VMA8, RML2, TCA17, GLY1, UTR2, CYC7, RAD23, ANP1, HYP2, BUD16, SNU13, RIP1, URA3, EAF5, GTT3, VAC8, VAB2, IRC22, MNN1, PMI40, NUG1, TMA20, SEC3, BIM1,
GPA2, PRO3, GCD11, CHO1, GAL83, SMB1, CHZ1, YPT31, FIR1, EDC2, ARB1, GLN3, ERG28, CAJ1, TPA1, JHD1, HOM3, HIS1, FCY2, RPL34A, GPP2, ICL1, RNR1, ALD5, RPS24A,
ICP55, MET6, IES5, PUP3, PRS2, UBC6, RPS8B, MAM1, GLE2, LSM4, TMN3, BOI2, RPL23B, SHO1, YCK3, DSE1, LCP5, RPS26B, GLC7, EMP65, LSM5, SCC4, SPT15, PEA2, MYG1,
COG3, PAB1, ADK2, RAD3, RAD24, BMH1, YER186C, SNZ3, EMP47, RGD2, FMP32, SEC53, YPT1, TUB2, RPO41, RPL22B, FRS2, LPD1, GNA1, IES1, SMC1, VTC2, MSH4, SAD1, YFH7,
GCN20, MIC19, IOC3, PES4, HIS2, ECO1, RPL2A, QCR6, PHO4, CDC26, RSC8, ERJ5, PRE4, HXK1, IRC7, COS12, FZF1, HXK2, BRR6, RAI1, TAD1, HAP2, YGL235W, SHE10, VRG4,
COG1, BOL2, MDM34, YGL218W, YGL214W, SKI8, VAM7, YPT32, SPT16, KEX1, MCM6, EMP24, DSD1, COX13, CDC55, RPS26A, COX4, STR3, TOS3, YGL176C, SAE2, NUP49, ROK1, RAD54, SUT1,
RCK1, CDC43, INO80, ARO2, RPL9A, ROG1, MRF1, SEC27, RPL1B, PCL10, RPS2, PRP43, ARO5, SNF4, SLD3, TAF6, CUE3, RMD9, MLC1, ARC1, RPL28, YGL102C, YGK1, SEH1, LSG1,
SRM1, NBP35, MF(ALPHA)2, MIY3, DBP3, RPL7A, MPS2, RPB9, YGL069C, RAD6, GEP7, HEM2, PNC1, RPL24A, CGR1, SCW11, ALK1, ATE1, KAP122, LEU1, PMC1, COG7, ERG26, STF2, NMA2,
MCY1, YGR017W, YGR018C, VMA7, DPC29, YGR026W, RPS25A, POP6, IMO32, TIM21, RPL26B, BUD9, RME1, TFC4, UFD1, SCM4, MCO32, RSC1, LST7, SPR3, ERG25, COX18, YGR064W, ART5, ENV11,
PRP38, MRPL25, PAC10, YGR079W, SLX9, TOM20, MRP13, NOP7, VMA21, VOA1, CLB1, CLB6, SHY1, YGR117C, RPS23A, NUP57, PPT1, ASN2, YGR126W, YGR127W, UTP8, SYF2, PHB1, PEX4, CAF130,
PRE9, SKN1, ENP2, NAT2, RPL24B, CCM1, RSR1, CYS4, MTR3, NSR1, YGR160W, TIF4631, MRPS35, TRS65, PUS6, RBG2, CBP4, OKP1, UBR1, TYS1, HGH1, ELP2, YGR201C, PCT1, SER2,
YGR210C, ZPR1, RPS0A, RSM27, CRM1, MRPL9, TOS2, PET54, HSV2, YGR228W, SMI1, BNS1, PHB2, YHB1, PEX21, LSC2, CPD1, SOL4, NOP19, PUP2, COQ6, MTM1, RAD2, YGR259C, APL6,
MES1, FOL2, TAF1, RNH70, CWC22, BIO2, EFM1, CBP2, RPL8A, GUT1, GOS1, OCA5, YHL026C, NPR3, SPO11, OPI1, RPS20, YLF2, YHL012W, PRS3, YHL008C, STE20, MRP4, LAG1, RPL14B,
OSH7, QCR10, LEU5, TCD1, NEM1, GPA1, STP2, SOD2, TDA3, VPS29, ARD1, SPO13, ARG4, DED81, YHR020W, RPS27B, MAS2, DAP2, YHI9, YHR033W, NEL1, PUT2, DOG2, DOG1, CIC1,
CUP1-1, CUP1-2, CPR2, MED6, GIC1, RPP1, PAN5, SSZ1, SSF1, HTD2, DYS1, RRP4, TRM5, PCL5, ERG7, PTC7, NMD2, LAM4, SAM35, STE12, IPI1, GAR1, MSR1, ERP5, YHR112C,
APE4, COX23, MSH1, CIA2, EPT1, NDT80, YHS7, FUR1, ARP1, WSS1, ARO9, RPL42B, DCD1, CRP1, MRPL6, IMP3, SKG6, PEX28, MTC6, SPO12, REC104, CDC23, THP2, MTG2, DBP8,
NMD3, SPC97, STB5, NVJ1, UTP9, RIX1, AIM18, RPN10, SMN1, RPS4B, MNL1, SKN7, SET5, BAT1, YHR210C, YIL168W, NIT1, AIM20, COA1, VPR1, MCM10, RPL40A, CCT2, REV7, OM45,
FLX1, RPL16A, CSM2, FKH1, ASG1, MET18, RRT14, STH1, AYR1, POG1, RHO3, POR2, SDP1, HPM1, YIL102C, BMT5, LYS12, RSM25, YIL092W, UTP25, KTR7, SDS3, CAB2, AIR1, THS1,
SEC28, SER33, MAM33, RPS24B, FIS1, EFM4, GPP1, RPL34B, MMF1, PCL7, AGE2, APQ12, CKA1, EMA17, TIM44, RPB3, HIS6, RPL2B, FAA3, CFD1, YIL001W, DJP1, SQT1, MET28, YAP5,
MRS1, DAL7, LYS1, NRE1, HYR1, HXT8, CBP1, NUC1, NCE101, ACO2, UBP12, ELO1, YJL195C, CDC6, YJL193W, SOP4, RPS14B, RPS22A, MNN5, GON7, MNN11, RBH1, RPL17B, YJL169W, SET2,
ERG20, QCR8, FAR1, INO1, RPA34, TIF2, LCB3, MRS3, PBS2, NIT2, GCD14, LSM1, ALB1, YJL118W, PHO86, NCA3, ASF1, MDV1, CCT7, GZF3, UTP10, PRM10, YJL107C, PAM16, GSH1,
RNR2, RRN7, TPH3, CCT3, RPC17, CCT8, CTK2, COX16, OST1, PRE3, MPP10, MRX12, SAG1, SUI2, MHO1, MET3, SPC1, PEX39, GPI14, ESS1, YJR018W, MDE1, BNA1, CPR7, HUL4,
YJR037W, GEF1, URB2, POL32, SSC1, ANB1, CYC1, ISY1, YJR056C, RPA12, CCT5, YAE1, RFC2, HAM1, LIA1, YJR071W, NPA3, MOG1, HOC1, CDC11, YJR079W, AIM24, YJR084W, EMC2, BIR1,
BUD4, SFC1, JJJ3, YUH1, RSM26, SOD1, ADO1, CPA2, YMR1, PXP2, RSM7, ILM1, JHD2, IBA57, RPS5, STR2, NMD5, MCM22, MET5, MGM101, RPS4A, HMS2, YJR154W, AAD10, JEN1,
URA1, SAC1, TRP3, LOS1, YKL202W, MNN4, YKT6, MIA40, MST1, CNB1, PRS1, RPL17A, STE3, TPK3, ELF1, RPS27A, RSM22, SRP102, MCR1, DBR1, SDH1, RPT1, LTV1, TGL1, CTK1,
CMC1, YKL131W, SHE2, PMU1, RRN3, SRP21, OAC1, SBA1, PRR1, ABF1, KTI12, YKL107W, AAT1, APE1, HSL1, UTP11, CWP1, YJU2, YJU3, BUD2, YKL091C, CAB3, MDH1, RRP14, PSG1,
STB6, NUP100, YNK1, YKL063C, FBA1, TMA19, SFK1, NFU1, UGP1, TTI1, YKL030W, MAE1, TFA1, URA6, MAK11, HCS1, ATP7, PUT3, PRP40, MRT4, CAP1, SFT1, RPL14A, MRP17, MET14,
MRPL13, RSC4, TOF2, FPT1, YKR012C, IRS4, NTR2, RQT4, DBP7, RPC37, GCN3, GMH1, CAF4, SPC34, KAE1, SHB17, FMP46, MRS4, RHO4, TRM2, TIF1, UTP30, OAF3, MET1, YKR070W,
DRE2, AIM29, VPS501, TRZ1, MTD1, RPF2, NUP133, DAD2, HBS1, MRPL20, PXL1, SRP40, RPL40B, VBA5, GEX2, MHT1, YCT1, YBT1, RNP1, RPL8B, FPS1, SDH2, PRP19, GRC3, TPO1,
ISA1, HSP104, SSA2, SPA2, SOF1, COX17, DRS1, ORC3, NOC3, CMS1, SSL1, RLP24, PPR1, MEU1, POM34, YEH2, IRC25, SDO1, IZH3, RPL15A, YLR030W, RAD5, RSC58, RPS0B, MLO50,
FCF2, IES3, MNL2, REX2, FRS1, RPL22A, BUD28, SND2, PET309, MEF1, RFU1, BUD20, RPL10, YLR076C, GAL2, RAX2, GAA1, XDJ1, GEP5, SUL2, NYV1, GIS3, CDC45, SEN2, HOG1,
DIP2, DPH6, RMP1, SPE4, PEP3, STM1, RPS31, UPS2, YLR169W, APS1, TAG1, CBF5, SAM1, VTA1, TOS4, EMG1, MDL1, MMR1, NMT1, PWP1, NOP56, YLR198C, MSS51, SEC13, CLB4,
TUB4, CRR1, CCC1, RSA3, UTP13, IFH1, UCC1, BNA5, EST1, FAR10, LIP2, ARV1, GPN3, MAP1, CDD1, ERF2, YEF3, CQD2, YLR257W, VPS63, YPT6, RED1, RPS28B, NEJ1, PIG1,
MCM5, DBP9, YSH1, PUT7, NNT1, CTS1, YLR287C, MEC3, COQ11, SEC72, YLR294C, ATP14, HRI1, MET17, EST2, SFH1, NMA1, CHS5, SGD1, SPO77, RPL26A, KAP95, DIC1, ORM2, TAL1,
ILV5, RSC2, YLR358C, ADE13, NMD4, RPS22B, ELO3, STP3, CSR1, IKI3, COX8, AFG2, DUS3, SEI1, DUS4, RPL31B, UTP21, BER1, INA1, CDC73, URA4, SPP382, TDA5, CRN1, TSR2,
MRPL4, RPS1A, RPL6B, SST2, PDP3, YLR456W, YLR458W, COX14, RSC9, PGA3, PHO84, GTR1, YML119W, ATR1, VAN1, COQ5, PML39, URA5, TSL1, TAF13, VPS9, PRE8, AIM33, TUB1, YML083C,
YML082W, TDA9, DUS1, BET5, WAR1, HMG1, RPL6A, RPS1B, PIF1, OGG1, IMD4, CYB2, SUR7, AIM32, PRP39, RAD52, NDC1, RCF1, YOX1, RPS18B, RPS17A, NSE5, APT1, UNG1, YML018C,
TRM9, ERV25, MRPL39, ERG6, GIS4, CDC5, MIX17, TAF4, PLB2, ANY1, CLU1, BUD22, ERG5, SOK2, MAC1, UBC7, MRPL3, ARP9, MSN2, CCS1, MCM1, IOC4, CSM3, ERB1, RIM9,
AEP1, KAR5, IRC21, NAM7, ADH3, NPL6, UTP15, SRT1, LAF1, ILV2, ASC1, RPL15B, PKR1, STO1, DLT1, ECM16, DPI35, RRB1, ERG29, YMR135W-A, RPL13B, RPS16A, TIF34, IMP1, NUP53,
AIM36, HLJ1, MMT1, SPT21, MRPS17, YMR193C-A, RPL36A, CLN1, YMR209C, GUA1, MRPL44, RPS10B, RNA1, TAF9, YHM2, RPL20A, COA6, FAA4, HOR7, GFD1, CUE1, RRN9, FCP1, AEP2, DSS1,
HAS1, LIP1, ADH2, UPA2, PRE5, YMR321C, RPD3, LEM3, PHA2, ATP11, DAL82, EMW1, SKP2, ZIM17, STB1, MRPS18, YNL303W, RPS19B, RPL18B, TRF5, MSB3, MID1, RFC3, CAF40, POP3,
HCH1, CAF120, MET2, BOR1, GOR1, FOL1, GIS2, MRPL17, RPA49, CRS1, SUI1, KEX2, CSL4, PDR16, URE2, CNM67, SSU72, PPN2, PEX17, RRG9, SSB2, DUG3, KAR1, UBP10, MRPL19,
NPR1, IPI3, PBR1, RPS3, MRPL22, MDG1, RPL42A, YGP1, PGA1, CUZ1, GIM3, RPC31, AAH1, YNL134C, TOM22, SPC98, TOM70, NCS2, YNL114C, RPC19, DBP2, CYB5, NOP15, YNL109W, YNL108C,
YAF9, MET4, POL1, MIC27, RAS2, RPS7B, SAL1, SWS2, NIS1, IMP4, MSK1, LAT1, RPL16B, RPL9B, AQR1, MTQ1, GCD10, MSG5, COX5A, COG5, SFB2, ALG11, SLM2, SIW14, HHT2,
HHF2, RCM1, PYP1, MRP7, RPC34, NRM1, URK1, TIM23, RCF2, ATP23, YNR021W, MRPL50, BUD17, CPR8, ZNG1, ALG12, PPG1, SOL1, ARC35, MRPS12, DBP6, TRM112, YNR048W, BRE5, NOG2,
BIO5, BIO3, MNT4, DSE4, BSC5, DCP1, SPT20, PEX11, NOP8, RIB4, RRP40, PPM2, ARG8, CDC33, HRT1, ALR1, TRM11, HRP1, RPS19A, RPL18A, MSN1, PAP2, IZH4, WRS1, RFC4,
ADH1, REX4, BRX1, MDM20, SDH5, NBA1, HST1, MET22, APM4, PRS5, GPD2, ARG1, GPM3, SPE2, GSH2, NOP12, RPS15, RPP2A, PRE6, MSE1, MDM38, MIM1, IFM1, TSR4, ESC8,
HTZ1, PLB3, RCL1, CSI2, TOP1, RPB11, PFA4, UTP23, SLG1, SFM1, HST3, BUB3, CIN5, HMS1, WHI2, TOM6, DBP5, STD1, ETT1, YOR055W, SLD7, CKA2, YOR062C, RPL3, SGO1,
CDC21, SKI7, RTS2, BUD21, ATX2, TCB1, VPS21, TMA46, ECM3, RKI1, RPS7A, YOR097C, KTR1, RAS1, VAM3, RGS2, TRS33, RPO31, GCY1, YOR121C, PFY1, LEO1, CAT5, RGA1, AFI1,
ORT1, SFL1, THI80, ELG1, PNO1, YOR146W, MDM32, MRPL23, RPB2, SLP1, PET123, SME1, MTR10, SWT1, GLN4, LCB4, DCS2, ALE1, HEM15, SYC1, GSP2, TUF1, IES4, YOR200W, MRM1,
HIS3, GEP3, NOC2, NPT1, STE4, SAS5, AIM41, RUD3, ODC2, RPB8, ISU2, WTM2, MGE1, KIN4, RPL33B, DFR1, MET7, PUS7, ENV9, NAT5, SEC63, RPT4, DSE3, PNT1, PAC1,
FSF1, YTM1, CAF20, YOR277C, HEM4, HUA2, RDL1, MPD1, YOR289W, RRS1, UAF30, YOR302W, RRG7, SLY41, YOR309C, NOP58, DGK1, RPL20B, SPS4, SFG1, COT1, HSH49, PRO2, MIP1, YOR333C,
MRS2, TEA1, RPA43, YOR342C, TYE7, MSC6, HAP5, VTS1, PDE2, PRT1, PRE10, RPS12, MRS6, ALD4, SAM4, PBI1, PLC1, DIP5, KEL3, CUB1, CLN2, BBP1, HFI1, VIK1, YAH1,
YPL251W, YPL245W, HUT1, SRP68, YAR1, SUI3, RVB2, USV1, CET1, ALG5, NEW1, CHP1, MMT2, FLC1, RPL1A, PCL8, CBP3, PUS1, NIP7, SRP72, TPK2, AFT2, RPL7B, YPL197C, POS5,
MF(ALPHA)1, UIP4, COX10, MEX67, CDC60, TGS1, PPT2, RPL33A, YPL142C, UME1, ISU1, ODC1, COX11, RPL5, TAF14, TBF1, NAN1, SPC29, TFB2, MRP51, IDI1, BEM3, PEX25, CAR1, MSD1,
ELP4, INA17, MSY1, SEC62, NOG1, RPS6A, ELP3, SEN54, RPS9A, YPL080C, RPL21B, ATP4, RGL1, MNN9, NOP4, SSN3, ISM1, MET31, TRM44, SKS1, MET12, MRPS16, RRP12, TAF3, LSP1,
SUT2, RPA135, DSS4, MCM4, AGC1, YME1, CCL1, APL4, NTO1, HTS1, ARP7, GLN1, VMA13, RPL43A, TAH18, YPR050C, MAK3, ARO7, FCY1, YPR063C, ROX1, ISA2, SPE3, MED1, YPR071W,
OPY2, YPR099C, RPL11A, PRE2, COG4, RPN7, RPC40, CLB2, CLB5, CTR1, YLH47, ANT1, SCD6, YPR130C, NAT3, RPS23B, YPR136C, LOA1, YPR142C, RRP15, NOC4, ASN1, NCE102, TDA6, CUR1,
TIF3, RHO1, MET16, YPR172W, VPS4, DPB2, SMX3, PZF1, RPO26, RPC82, QCR2, ARR1, BDH1, ECM1, YAL045C, GCV3, POP5, MAK16, SPO7, ERP2, EFB1, RFA1, SEN34, BRN1, MRX3,
RPL32, RPL23A, HOI1, BOI1, YBL081W, RPS8A, PRX1, YEL1, SHP1, PTC3, PSY4, ECM13, FUI1, PRE7, MRPL16, YBL036C, HEK2, SHE1, RPL19B, RRN10, NCL1, LAA2, LDB7, HTA2, HTB2,
RER2, COQ1, HHF1, HHT1, GRX7, KAP104, GAL7, CHS3, SCO2, OLA1, CDS1, RKM3, EDS1, HMT1, SCO1, ATP3, TCM62, RPS11B, REG2, YRO2, TRM7, ALG14, TEC1, RPL19A, RFC5,
POL30, DPB11, ARG3, TRL1, EXO70, ARP4, ARG2, UTP18, DLS1, YJL064W, BNA3, BIT61, TIM54, IRC8, AIM22, GYP6, HCA4, YKR104W, SDC25, CSH1, LYS20, YER160C, YER138C, YJR027W, YJR028W,
LYS21, YML045W, YML039W, YML040W, YMR045C, GIP2, MIP6, YBL005W-A, YBR012W-A, YJR029W, YMR046C, YMR051C, YLL044W

Microarray analysis - WT vs TF Deletion (indirect evidence; Reimand 2010, PMID 20385592). Strain BY4741; S288C; R1158. Condition: Standard YPD conditions Dataset ewxtracted from The Longhorn Array Database (LAD). Transcription factor gene deletion. Genes positively regulated (51):
YSW1, GPX2, PGS1, TRP4, ALD5, ZRT1, GTS1, ARG4, XBP1, MMF1, YJR015W, ILV3, BNA1, OPI3, SOD1, TDA4, MNS1, BAT2, MLO50, RFU1, ALT1, ZRT2, BNA5, DIC1, YLR349W,
ILV5, RIF2, YOX1, GIS4, ARG7, HSC82, GAS3, HCH1, LEU4, YDJ1, POR1, IDH1, BDS1, RIB4, MCH4, STI1, AKR2, ALE1, MBF1, HSP82, ALD6, SWI1, SPE3, YPR096C, BET2,
MYO4

Microarray analysis - WT vs TF Deletion (indirect evidence; Reimand 2010, PMID 20385592). Strain BY4741; S288C; R1158. Condition: Standard YPD conditions Dataset ewxtracted from The Longhorn Array Database (LAD). Transcription factor gene deletion. Genes negatively regulated (73):
ICS2, DER1, CTP1, PHO89, YDL124W, BDF2, REF2, UPC2, HDA2, MUS81, HSP12, YPI1, MET10, OLE1, TFG2, GSC2, YHL012W, RRP3, WSS1, UBP7, PRM5, BMT5, STR2, MET5, SNU114,
EBP2, RRN3, GFA1, LHS1, BYE1, MET14, DBP7, KTR2, RPF2, PTR2, FYV7, YLR161W, TAG1, ATG17, ERO1, UFO1, YMR007W, RCH1, YET2, ADD37, YMR315W, YNL234W, YGP1, EAF7, DBP2,
HXT11, INO4, SIL1, IZH2, YOR024W, DIA2, PEX27, LIP5, MPD1, YOR289W, FAS2, TYW1, CTI6, YPL088W, LEE1, YPL044C, NOP4, RRP12, NRG2, PRY1, NFT1, YIL171W, HXT12

Microarray analysis - wt vs TF mutant (indirect evidence; Frey 2011, PMID 21177862). Strain S288c. Condition: LZM (Low Zinc Medium) + 3microM ZnCl2. Genes negatively regulated (34):
TKL2, COS2, PST1, SED1, ZIP1, PRB1, HSP12, GPG1, CTT1, MPC3, SCW4, YHR214W, CSS1, MET30, MNN14, PIR3, YLL053C, TIS11, COS3, ALD3, ALD2, YMR181C, URA10, PRC1, HPF1,
YOL131W, PHM7, PUT4, PEP4, MOH1, RRT1, NRG2, HSP26, TDH1

Systematic name: YJL056C
Product: Zap1p
